# Gm2a, GM2 ganglioside activator protein (Mus musculus)

Lipid-related gene in the LIPID MAPS Proteome Database (LMP000942). Gene ID 14667. UniProt Q5F1Z8.

Synonyms: AA408702; AW215435; GM2-AP; SAP-3
Map Location: 11 B1.3 11 32.13 cM
GO function: beta-N-acetylgalactosaminidase activity (IEA); beta-N-acetylhexosaminidase activity (IMP); enzyme activator activity (IDA); lipid transporter activity (IEA); phospholipase activator activity (IEA)
GO process: ganglioside catabolic process (IMP); learning or memory (IMP); lipid storage (IMP); neurological system process (IMP); neuromuscular process controlling balance (IMP); oligosaccharide catabolic process (IMP); positive regulation of hydrolase activity (IEA)
GO component: apical cortex (IEA); cytoplasmic side of plasma membrane (IEA); extracellular vesicular exosome (IEA); hydrogen:potassium-exchanging ATPase complex (IEA); lysosome (IEA); mitochondrion (IDA)
Domains: Ganglioside GM2 activator; MD-2-related lipid-recognition domain